ZPS1 (SGD:S000005514)
Organism: Saccharomyces cerevisiae S288C
Type: Gene Ontology causal activity model

Annotated activities:
- ZPS1 has no recorded biological process [no data found: GO_REF:0000015]
- ZPS1 has zinc ion binding [automatically integrated combinatorial: PMID 30358795]
Other statements:
- ZPS1 (located in cell periphery) [high throughput direct assay: PMID 26928762]
- ZPS1 (located in fungal-type cell wall) [direct assay: PMID 11935221]
- ZPS1 (located in fungal-type vacuole) [high throughput direct assay: PMID 14562095]